Rad18 (MGI:MGI:1890476)
Organism: Mus musculus
Type: Gene Ontology causal activity model

Annotated activities:
- Rad18 has double-stranded DNA binding [PMID 17720710]
- Rad18 has identical protein binding [PMID 25023518]
- Rad18 acts causally upstream of or within response to UV [PMID 12509447]
- Rad18 acts causally upstream of or within DNA damage response [PMID 25023518]
- Rad18 acts causally upstream of or within protein autoubiquitination [PMID 25023518]
- Rad18 acts causally upstream of or within negative regulation of DNA recombination [PMID 12509447]
- Rad18 acts causally upstream of or within spermatogenesis [PMID 19068231]
- Rad18 has protein binding [PMID 17720710]
- Rad18 has protein binding; input Ube2b [PMID 12509447]
- Rad18 has protein binding; input Ube2a [PMID 12509447]
- Rad18 has single-stranded DNA binding [PMID 17720710]
- Rad18 has ubiquitin binding [PMID 17720710]
- Rad18 has ubiquitin protein ligase activity [PMID 17720710]
Other statements:
- Rad18 (located in XY body (part of germ cell of testis; part of spermatocyte)) [PMID 15383616]
- Rad18 (located in chromatin) [PMID 15657431]
- Rad18 (located in nucleus (part of testis; part of spermatogonium)) [PMID 19068231]
- Rad18 (located in nucleus) [PMID 11013078]